MNXR180591: L-ribulose 5-phosphate transport glycosomal

Reaction: L-ribulose 5-phosphate (MNXM901) [side 1] = L-ribulose 5-phosphate (MNXM901) [side 2]
Mass and charge balanced. Transport between compartments.

The same reaction in each source database:
- BiGG RU5PLtg (L-ribulose 5-phosphate transport glycosomal): L-Ribulose 5-phosphate [peroxisome] = L-Ribulose 5-phosphate [cytosol]
- ModelSEED rxn34153 (JM_Cre_703): L-ribulose-5-phosphate [inside] = L-ribulose-5-phosphate [outside]
